MNXR170405: reaction in the MetaNetX namespace

Reaction: O2 (MNXM735438) [side 1] + 4 e(-) (MNXM861) [side 2] = 2 H2O (WATER) [side 1]
Not balanced or not checked. Transport between compartments.

The same reaction in each source database:
- MetaCyc RXN-18749: dioxygen [outside] + 4 H+ [outside] + 4 E- [inside] => 2 H2O [outside]
- Rhea 54988: 4 e(-) + O2(in) + 4 H(+)(in) = 2 H2O(in)
